Disease: Granulibacter infection
KEGG disease H01167
Category: Infectious disease

Granulibacter is a gram-negative acetic acid bacterium that is recently reported to be a human opportunistic pathogen. Granulibacter has been isolated from patients with chronic granulomatous disease, in which phagocytes are not able to produce bactericidal superoxide anions. Bacteremia has also been observed in a non-immunocompromised patient with a history of intravenous drug abuse.

## Genes
  CYBB (Chronic granulomatous disease) (cytochrome b-245 beta chain)
  CYBA (Chronic granulomatous disease) (cytochrome b-245 alpha chain)
  NCF1 (Chronic granulomatous disease) (neutrophil cytosolic factor 1)

## Pathogens
  Granulibacter bethesdensis

## Classification
  Infectious diseases > Bacterial infections > Infections caused by alpha proteobacteria

## Comment
  Chronic granulomatous disease is described in H00098.

## References
  Greenberg DE et al. A novel bacterium associated with lymphadenitis in a patient with chronic granulomatous disease. PLoS Pathog 2:e28 (2006) doi:10.1371/journal.ppat.0020028
  Greenberg DE et al. Granulibacter bethesdensis gen. nov., sp. nov., a distinctive pathogenic acetic acid bacterium in the family Acetobacteraceae. Int J Syst Evol Microbiol 56:2609-16 (2006) doi:10.1099/ijs.0.64412-0
  Greenberg DE et al. Genome sequence analysis of the emerging human pathogenic acetic acid bacterium Granulibacter bethesdensis. J Bacteriol 189:8727-36 (2007) doi:10.1128/JB.00793-07
